KdpR regulon
Desulfovibrio vulgaris str. Miyazaki F, RegPrecise 3

Biological process: Potassium homeostasis
Effector: KdpS, sensor histidine kinase
Regulator family: Fis
Regulator locus tag: DvMF_2572
Regulog: KdpR - Desulfovibrionales
Regulator type: Transcription factor
Regulation mode: activator
Size: 7 genes in 1 operons
Method: comparative genomics reconstruction; positions are relative to the first gene's start codon

Regulated operons:
- kdpF-kdpA-kdpB-kdpC-kdpD-kdpS-kdpR. Sites: ATTACAAAATGAAAT at -254 (score 4.8); GTTGCAAAAGGTAAT at -233 (score 4.4). Genes: kdpF (DvMF_2578): K+-transporting ATPase, F subunit; kdpA (DvMF_2577): Potassium-transporting ATPase A chain (EC 3.6.3.12) (TC 3.A.3.7.1); kdpB (DvMF_2576): Potassium-transporting ATPase B chain (EC 3.6.3.12) (TC 3.A.3.7.1); kdpC (DvMF_2575): Potassium-transporting ATPase C chain (EC 3.6.3.12) (TC 3.A.3.7.1); kdpD (DvMF_2574): Osmosensitive K+ channel histidine kinase KdpD (EC 2.7.3.-); kdpS (DvMF_2573): PAS/PAC sensor signal transduction histidine kinase; kdpR (DvMF_2572): two component, sigma54 specific, transcriptional regulator, Fis family.
